Diagram of the kynurenine pathway of tryptophan degradation in mammals [, ]
The ACMSD gene, involved in tryptophan metabolism, is mutated in a family with cortical myoclonus, epilepsy, and parkinsonism. Jose Felix Martí-Massó, et al. J Mol Med (Berl). ;91(12):10.1007/s00109-013-1075-4. PMC3833949, F2

Diagram of the kynurenine pathway of tryptophan degradation in mammals [, ]. In red is highlighted what is believed to occur in the presence of ACMSD deficiency. KYNA levels are elevated in response to seizure activity. IDO: Indoleamine 2,3-dioxigenase; TDO: Tryptophan 2,3-dioxygenase; KYNA: Kynurenic acid; KATs: Kynurenine aminotransferases; 3-HK: 3-hydroxykynurenine; 3-HANA: 3-hydroxyyanthranilic acid; 3-HAO: 3-hydroxyyanthranilic acid 3,4-dioxygenase; ACMSD: α-amino-β-carboxymuconate-ε-semialdehyde decarboxylase; ACMS: α-amino-β-carboxymuconate-ε-semialdehyde; AMS: α-aminomuconate-ε-semialdehyde; QA: Quinolinic acid (quinolinate).

Candidate Homo sapiens genes, from OCR of the figure and alias matching: TDO2, IDO1, ACMSD
